Organism: Arabidopsis thaliana
Cofactors: 4 Zinc (II) ion
EC: 1.1.1.1
Copies in the complex: 2

## Function
Alcohol dehydrogenase mostly active on ethanol (EtOH), but exhibits broad substrates selectivity for primary and secondary alcohols (e.g. butanol, propyl alcohol, pentanol, isopentanol, ethylene glycol, isopropanol, methanol and tertiary butyl alcohol) (PubMed:23707506). Converts allyl alcohol to highly toxic acryl-aldehyde (PubMed:20508152). Required for survival and acclimation in hypoxic conditions, especially in roots (PubMed:12857811, PubMed:9880346).

## Reactions catalysed
(Z)-3-Hexenal + NADH + Hydrogen Ion => (3Z)-3-Hexen-1-ol + NAD

Enzyme or complex: Alcohol dehydrogenase class-P (ADH1, UniProt P06525)